NFKB (part 1 of 2)
Homo sapiens, CollecTRI

Content: signed transcription factor to target gene interactions collected from curated and text-mined resources

Activated targets (206):
- ABCB1: ExTRI, TFactS, TRRUST; PMID 12527911, 18234965, 19763573, 20438634, 21054339, 22927901
- IL2RA: ExTRI, NTNU curated, TFactS, TRRUST; PMID 11781710, 1349016, 1508203, 16670309, 1777483, 23144749, 2843985, 7636248, 7905283, 8029023, 8098618, 8427983 and 4 more
- CD86: ExTRI, GEREDB, TRRUST; PMID 10586028, 11313274, 12603604, 15895390, 15949284, 17442929, 18929846, 19164127
- GFAP: ExTRI, TRRUST; PMID 10098836, 16516312, 20471977
- IL17A (interleukin 17A): CytReg, ExTRI, TRRUST; PMID 12165487, 17161467, 21243522, 22319003
- CAV1: ExTRI, GEREDB; PMID 18077459, 21282513
- IL17C (interleukin 17C): CytReg, DoRothEA-A, ExTRI, HTRI, TRRUST; PMID 21628458
- SELE: DoRothEA-A, ExTRI, HTRI, TFactS, TRRUST; PMID 10090829, 10706725, 10946302, 11827962, 12408953, 12885753, 1385398, 17371946, 18802097, 19422386, 21659524, 23042817 and 14 more
- CD40: ExTRI, GEREDB, TRRUST; PMID 10075983, 10430908, 11027342, 11313274, 11751910, 11830590, 11886848, 12193701, 12530984, 16020513, 17031478, 17513725 and 6 more
- XIAP: ExTRI, TRRUST; PMID 10807933, 14739605, 15041463, 15756023, 16157589, 16453001, 17463171, 18223231, 18566231, 18761050, 18978816, 22318685 and 1 more
- BAD: ExTRI, TRRUST; PMID 20596645
- NFKB1: ExTRI, GEREDB, HTRI, TRRUST; PMID 11066090, 14570916, 16135789, 16513841, 1740105, 1777483, 19324081, 19469019, 20427719, 20596645, 21346255, 23626833 and 3 more
- IL1A: CytReg, ExTRI, TRRUST; PMID 12218154, 17513725, 17612514, 21106671, 21131967, 21139583, 23195252, 24798100, 27076634, 27371733, 8605359, 8688489 and 1 more
- TLR2 (toll like receptor 2): ExTRI, GEREDB, TRRUST; PMID 11160251, 11254708, 11739511, 12097382, 12686724, 17728249, 19779021
- MAT2A: DoRothEA-A, ExTRI, HTRI, TFactS, TRRUST; PMID 14530285, 18226221, 21247894, 21406062
- CXCL11: CytReg, ExTRI, GEREDB; PMID 11591697, 17202361, 17274000, 26901772
- FTMT: ExTRI, TFactS; PMID 7797515
- NOS2: ExTRI, GEREDB, NTNU curated, Pavlidis2021, TFactS, TRRUST; PMID 10079054, 10085153, 10202009, 10229863, 10334927, 10393859, 10462483, 10844594, 11036073, 11131279, 11254551, 11399519 and 86 more
- CEBPA: ExTRI, TFactS; PMID 19027873, 21346255
- CDK6: ExTRI, TRRUST; PMID 18504428, 20682794
- CFTR: ExTRI, TRRUST; PMID 11114294, 19247502, 20644644
- RGS4: ExTRI, TRRUST; PMID 18260825, 19945517
- CCL15: CytReg, ExTRI; PMID 16364464, 17192849, 17296613
- STC1: ExTRI, NTNU curated; PMID 18652825, 23382863
- DEFB4B: ExTRI, GEREDB, HTRI, TRRUST; PMID 11207625, 11781391, 12682256, 15034083, 16417227, 17447895, 18556347
- FGF8: ExTRI, TRRUST; PMID 16683270
- SDC4: ExTRI, NTNU curated; PMID 10329676, 16319082, 23576453
- MET: ExTRI, SIGNOR; PMID 10514481, 19530226
- SOX9: ExTRI, NTNU curated; PMID 19254740, 23592398
- NRF1 (nuclear respiratory factor 1): ExTRI, NTNU curated, Pavlidis2021, TRRUST; PMID 20587593
- SAA2: ExTRI, GEREDB, TFactS, TRRUST; PMID 15812237, 8244997, 9570146
- CCK: ExTRI, TFactS, TRRUST; PMID 11022044
- NLRP2: ExTRI, TRRUST; PMID 18056399
- PDK1: ExTRI, NTNU curated; PMID 16267399, 23867003
- IFNA1: ExTRI, TRRUST; PMID 14572641, 15331713, 1542667, 16517601, 16641293, 1756724, 18272195, 18362156, 18390719, 19576240, 20047764, 22013119 and 2 more
- IL12A: CytReg, ExTRI, TRRUST; PMID 11602633, 14568984, 15871905, 17579043, 17892401, 17982049, 18690006, 19049962, 19122653, 19164128, 19185846, 20876114 and 2 more
- TNFRSF10B: ExTRI, TRRUST; PMID 15964798, 18523266, 18599488, 19351839
- MMP14: ExTRI, TRRUST; PMID 19303700, 20197385, 21627988
- BCL3: ExTRI, TRRUST; PMID 11387332, 14530344, 17963943
- VCAM1: DoRothEA-A, ExTRI, HTRI, NTNU curated, TFactS, TRRUST; PMID 10102704, 10329958, 10489221, 10496926, 10514490, 10553096, 10833420, 10900176, 10946302, 11243852, 11359843, 11500182 and 34 more
- CCND1: DoRothEA-A, ExTRI, HTRI, NTNU curated, TFactS, TRRUST; PMID 10082535, 10409765, 10464245, 10523665, 11027278, 11861406, 12759391, 12808109, 12894581, 14530270, 14689584, 15131058 and 33 more
- IKBKE: ExTRI, NTNU curated; PMID 15939554
- VEGFA: ExTRI, TRRUST; PMID 12160329, 15131058, 15277220, 15517885, 15856023, 16510599, 16684540, 17065555, 17407600, 17673602, 18056465, 18184402 and 5 more
- SND1: ExTRI, TRRUST; PMID 20363924, 23160072
- FLT4 (fms related receptor tyrosine kinase 4): ExTRI, TRRUST; PMID 19901262
- SDC1: ExTRI, TRRUST; PMID 16132527
- JAG1: ExTRI, GEREDB, TFactS; PMID 10329626
- CD80: ExTRI, GEREDB, SIGNOR, TRRUST; PMID 11359799, 12649745, 12860928, 17442929, 8642282
- IL10: CytReg, ExTRI, GEREDB, TRRUST; PMID 16835236, 18077329, 18760861, 18848473, 19122653, 19124729, 19766270, 22005520, 22070873, 27324129, 8786324, 9310124
- AGER: ExTRI, TRRUST; PMID 10829018, 17560613, 18622638, 19616578, 9195959
- HPSE: ExTRI, TRRUST; PMID 14558943, 17715045, 22001963
- ICAM1: DoRothEA-A, ExTRI, HTRI, NTNU curated, TFactS, TRRUST; PMID 10092659, 10228026, 10362102, 10425270, 10553096, 10738944, 10837365, 10891363, 10900176, 10926553, 10946302, 11003570 and 64 more
- SAA1: ExTRI, NTNU curated, TFactS, TRRUST; PMID 11278660, 16236134, 23391827, 7686747, 7706280, 8065357
- EIF2AK2: ExTRI, GEREDB; PMID 10723127, 9333018
- CRHR1: ExTRI, GEREDB, TRRUST; PMID 10628754, 20233629
- CXCR2: ExTRI, TRRUST; PMID 17533374, 18555777, 19156404
- IER3: DoRothEA-A, ExTRI, HTRI, SIGNOR, TRRUST; PMID 12360408, 9703517
- MMP9: DoRothEA-A, ExTRI, GEREDB, NTNU curated, TFactS, TRRUST; PMID 10359016, 10364303, 11060311, 11067938, 11376631, 11426939, 11498285, 12105194, 12130632, 12193473, 12618764, 12649266 and 80 more
- S100A6 (S100 calcium binding protein A6): ExTRI, GEREDB, NTNU curated, TRRUST; PMID 12859951, 18714402, 18753141
- CCL11: CytReg, DoRothEA-A, ExTRI, HTRI, TRRUST; PMID 10586089, 11076795, 14660485, 15531761, 15972682, 16428072, 16604092, 18714023, 20214667, 22254182, 9299399
- OPTN: ExTRI, TRRUST; PMID 19340308, 23811275
- TRAF1: ExTRI, SIGNOR, TFactS, TRRUST; PMID 10383449, 10823821, 11297551, 14991743, 17018379, 17673602, 19343319, 20700770, 9733516, 9733827
- KITLG: CytReg, ExTRI; PMID 14563684, 19197368
- IL27: CytReg, ExTRI; PMID 17985330, 20435892
- TNFAIP3: ExTRI, TRRUST; PMID 10807933, 11880364, 12192035, 17962196, 18042638, 19343319, 20478269, 24023826, 24039598, 24487321, 7539000
- CCL3: CytReg, ExTRI, TRRUST; PMID 11342414, 11716760, 12603824, 16982926, 17707233, 22187158, 8355682
- IL6: CytReg, DoRothEA-A, ExTRI, GEREDB, GOA, NTNU curated, SIGNOR, TFactS, TRRUST; PMID 10189357, 10202034, 10226093, 10329846, 10373597, 10405202, 10435001, 10469356, 10542237, 10542243, 10567414, 10569191 and 181 more
- TRIM63: ExTRI, NTNU curated; PMID 23251550, 24064732, 24553183
- TNF (tumor necrosis factor): CytReg, ExTRI, GEREDB, IntAct, NTNU curated, TFactS, TRRUST; PMID 10049353, 10079106, 10199558, 10201927, 10206979, 10228009, 10485496, 10486238, 10497105, 10497896, 10541434, 10542243 and 336 more
- PDCD5: ExTRI, NTNU curated; PMID 24343129
- IL9: CytReg, ExTRI; PMID 11254693, 19387455, 22427656
- PTGDS: ExTRI, TRRUST; PMID 12488457, 19094210
- CCL2: CytReg, DoRothEA-A, ExTRI, HTRI, IntAct, NTNU curated, TRRUST; PMID 10469356, 10530453, 10614622, 10636866, 10644332, 10744656, 10792620, 10844599, 10858246, 10987310, 11006087, 11512674 and 68 more
- MYOZ1: ExTRI, Pavlidis2021; PMID 17341303
- STK39: ExTRI, TRRUST; PMID 18787102
- TGFB1: CytReg, ExTRI, NTNU curated, TRRUST; PMID 10212284, 14600158, 14975207, 15051419, 16157589, 16365456, 16572115, 19014341, 19701891, 20688878, 23195252, 23437118 and 3 more
- CCL19: CytReg, ExTRI, GEREDB, TRRUST; PMID 12820969, 15470505, 17182562, 19655301, 20953353, 25656506
- SMAD7: ExTRI, GEREDB; PMID 10839991, 19266485
- NOX4 (NADPH oxidase 4): ExTRI, TRRUST; PMID 20622120
- EGFR: DoRothEA-A, ExTRI, HTRI, NTNU curated, TRRUST; PMID 12469217, 14678988, 14701753, 15115657, 15177893, 16632517, 17881446, 18007664, 18032824, 18057784
- CD40LG: DoRothEA-A, ExTRI, HTRI, TRRUST; PMID 10908570, 11160303, 11529914, 11751888, 16099873, 21243522, 8692885
- IL31: CytReg, ExTRI; PMID 24943220, 25595785
- IRF4: ExTRI, TRRUST; PMID 16272311, 17018379
- SKP2: ExTRI, NTNU curated; PMID 16902410, 17513606, 20513428
- TNC: ExTRI, NTNU curated, TRRUST; PMID 20723226, 9154819
- SIRT1: DoRothEA-A, ExTRI, HTRI, TRRUST; PMID 17371260, 20421294, 20609913, 20617556, 22610349, 23161884, 23870485
- IL2 (interleukin 2): CytReg, DoRothEA-A, ExTRI, TFactS, TRRUST; PMID 10446393, 10553070, 10713703, 11006105, 11035047, 11035116, 11145913, 11254713, 11574819, 11937538, 11973130, 11981162 and 62 more
- LCN2: ExTRI, TRRUST; PMID 14662866, 15536164, 16622025, 17447895, 19707556, 20220144, 21649922, 24048788, 24391115, 9339356
- BLK: ExTRI, TFactS; PMID 9660839
- HSPD1: ExTRI, NTNU curated; PMID 19945465
- PRF1 (perforin 1): ExTRI, NTNU curated; PMID 12133954, 12700414
- IL1RN: CytReg, ExTRI, TRRUST; PMID 12423202, 16553947, 20032313, 9185517, 9949173
- SERPINB1: ExTRI, TRRUST; PMID 10861849
- PTGS2: ExTRI, GEREDB, NTNU curated, Pavlidis2021, TFactS, TRRUST; PMID 10210266, 10395693, 10671533, 10701683, 10713711, 10827178, 10942208, 10956548, 11082190, 11310828, 11381123, 11385114 and 92 more
- NCAM1: ExTRI, TRRUST; PMID 10828070, 12694399, 19091137, 9891013
- TFF3: ExTRI, TRRUST; PMID 12297725, 12912861, 15177881
- SLC1A2: ExTRI, NTNU curated; PMID 10727511, 15660126, 16573655, 18326497, 21697367, 21792905, 22645130, 23955341
- IL15: CytReg, ExTRI; PMID 10741862, 10906187, 12023365, 12136890, 17158609, 21343618, 9601937
- PDGFB: ExTRI, TFactS; PMID 15175554
- CCL5: CytReg, ExTRI, TFactS, TRRUST; PMID 10075858, 10435109, 10799898, 10926836, 11223159, 11259372, 11295116, 11389171, 11413310, 11478739, 11700023, 11860704 and 31 more
- TNFSF10: CytReg, ExTRI, GEREDB, TRRUST; PMID 11544302, 12615723, 17070520, 20150555, 20542572, 21243522
- CCL20 (C-C motif chemokine ligand 20): CytReg, ExTRI, TRRUST; PMID 11581170, 11749970, 12414801, 16409294, 18089854, 19303953, 19324905, 19939449, 21825016, 21852561, 22240809, 22319003 and 1 more
- CDKN1A: ExTRI, NTNU curated, TRRUST; PMID 11082419, 11753650, 11973611, 15190207, 15659839, 15694838, 16513841, 16990795, 18269916, 18769160, 18803232, 18954936 and 8 more
- GDF15: ExTRI, HTRI, NTNU curated; PMID 15757899
- IFNG: CytReg, DoRothEA-A, ExTRI, GEREDB, HTRI, NTNU curated, TRRUST; PMID 10075983, 10227974, 10926836, 10982806, 12138131, 12403783, 12424703, 12757742, 12759422, 12842891, 12902482, 14572641 and 32 more
- CDK4: ExTRI, TRRUST; PMID 18425349, 18769160, 24296733
- MMP13: ExTRI, GEREDB, TRRUST; PMID 11023661, 12734180, 19022820, 19783677, 20064247
- BCL2A1 (BCL2 related protein A1): DoRothEA-A, ExTRI, HTRI, SIGNOR, TRRUST; PMID 10049353, 10049356, 10430908, 10733571, 11880364, 12665576, 14747545, 15592513, 17000776, 19343319
- IL4: CytReg, ExTRI, GEREDB, TFactS, TRRUST; PMID 12516545, 14688382, 15048722, 16004996, 17878383, 19915002, 20139176, 21989417, 22875803, 25037220, 8083467, 8135784 and 3 more
- TFF1: ExTRI, TRRUST; PMID 17565651
- BRCA2: DoRothEA-A, ExTRI, HTRI, TRRUST; PMID 10961992, 18990703
- GTF2B: ExTRI, TRRUST; PMID 22265959, 7706261
- TNFSF15: CytReg, ExTRI, IntAct; PMID 15702971, 19251437, 19815424, 23642711
- FOS: ExTRI, NTNU curated; PMID 15155743, 24386331
- CCL4: CytReg, ExTRI, GEREDB, TRRUST; PMID 11342414, 14746807, 18270204, 20952681, 22030901, 27737814
- SLC25A27: ExTRI, TRRUST; PMID 20385226, 22580300
- IRF1 (interferon regulatory factor 1): ExTRI, GEREDB, Pavlidis2021, TFactS, TRRUST; PMID 10628751, 11555675, 12077266, 12595462, 17274000, 18694960, 8867671, 9336467
- DNMT1: ExTRI, NTNU curated; PMID 23457487, 24025864
- BMP2: ExTRI, GEREDB, TRRUST; PMID 12759356, 16835229, 17884819, 18942118, 19140318, 23928875
- PTEN: ExTRI, TRRUST; PMID 14729949, 17334236, 19072831, 19940030, 20060890, 24113181
- GBP1: ExTRI, GEREDB, NTNU curated; PMID 14741045
- CFLAR: ExTRI, GOA, TRRUST; PMID 15723831, 15750764, 15986355, 16052516, 17070520, 17299038, 18073330, 18222423, 18812519, 19343319, 20203265, 24566868
- LTA: ExTRI, GEREDB; PMID 10721723, 14523478, 19126379, 2104232, 22178270, 8139045
- MGMT: ExTRI, GEREDB, TRRUST; PMID 17875738, 22675172
- IL18: CytReg, ExTRI, TRRUST; PMID 10227974, 15178407, 15963597, 17399992
- BCL2: ExTRI, GEREDB, IntAct, NTNU curated, TFactS, TRRUST; PMID 10049353, 10794524, 11520908, 11704864, 12032828, 12170775, 12835724, 14689584, 14739605, 14978135, 15051014, 15120608 and 28 more
- CDX2: ExTRI, NTNU curated; PMID 12360479, 16118348, 16618413, 19136512, 20303354, 20351696, 21193454
- AMH: ExTRI, TRRUST; PMID 12917325, 15383177
- MUC2: ExTRI, GEREDB, TRRUST; PMID 12237307, 12686724, 15665513, 18176092, 20198339
- MYLK: ExTRI, GEREDB, NTNU curated; PMID 15526279, 16474009, 18363837
- PLK1: ExTRI, NTNU curated; PMID 17452529, 21610149
- FN1: ExTRI, GEREDB, TFactS, TRRUST; PMID 10649441, 10867646, 11027516, 12372417, 12388107, 15230856, 17065349, 18064631, 18565826, 22223884
- HSPA1A: ExTRI, Pavlidis2021; PMID 24041570
- NOD2: ExTRI, TRRUST; PMID 12194982, 12671897, 20436512
- CXCL2: CytReg, ExTRI, TFactS, TRRUST; PMID 12914794, 14597166, 15132979, 15666090, 15722553, 16166378, 17363596, 17449583, 18362169, 24634218, 27076634, 27889620 and 1 more
- CTSB: ExTRI, TRRUST; PMID 15102937, 18598236
- CSF2: CytReg, DoRothEA-A, ExTRI, NTNU curated, TFactS, TRRUST; PMID 10608823, 11418664, 12591900, 12760745, 14527927, 14741709, 15056380, 18056447, 18230685, 18285351, 1911548, 21071440 and 13 more
- PTAFR: ExTRI, TRRUST; PMID 10403752, 11502209, 7802642
- PTHLH: ExTRI, NTNU curated, TRRUST; PMID 17390372, 17554373, 8427983
- MYC: ExTRI, GEREDB, NTNU curated, TFactS, TRRUST; PMID 11114727, 11306700, 12504005, 12783888, 12894581, 1515224, 16091746, 16260626, 1644814, 17018379, 17673602, 17944672 and 8 more
- CCNB1 (cyclin B1): ExTRI, TRRUST; PMID 11861406, 15517870, 17452529, 17604336, 19610058
- KDR: ExTRI, NTNU curated; PMID 10864920, 23664862
- PTGES: ExTRI, TRRUST; PMID 17928629, 20546888, 20688046
- BCL2L1: ExTRI, NTNU curated, TFactS, TRRUST; PMID 10430908, 10482545, 10585435, 10733571, 10925251, 10987817, 11319766, 11332715, 11450946, 12176906, 12226754, 12459462 and 20 more
- CCL1: CytReg, ExTRI; PMID 17900530, 8207245
- OXTR: ExTRI, TRRUST; PMID 16569740, 21734268
- PLAUR (plasminogen activator, urokinase receptor): DoRothEA-A, ExTRI, TRRUST; PMID 10824110, 12244126, 12817472, 17334646, 19020743, 19088796, 21081472, 22261521
- UPP1: ExTRI, TRRUST; PMID 16397116, 20544543
- NOLC1: ExTRI, TRRUST; PMID 21266110
- MMP3: DoRothEA-A, ExTRI, HTRI, TFactS, TRRUST; PMID 11376631, 15003528, 19275880, 20360864, 22253074
- NOS1: ExTRI, GOA, TRRUST; PMID 17081374, 18508038, 23811396
- NAMPT: ExTRI, TRRUST; PMID 16701870, 22186408
- SHH: ExTRI, NTNU curated; PMID 16849549, 18772349, 20180807, 22995914
- CXCL9: CytReg, ExTRI, GEREDB; PMID 12403783, 15585657, 17274000, 19157479
- MMP1: ExTRI, GEREDB, TRRUST; PMID 11376631, 12483727, 15308634, 16210649, 16278291, 16385502, 19055644, 19639210, 21554891, 23155052, 23775082
- CSF3: CytReg, ExTRI; PMID 26114754, 7504230, 7513199
- BIRC5: ExTRI, TRRUST; PMID 14739605, 15729715, 17553314, 20126979, 23838170
- SOD2: ExTRI, GEREDB, NTNU curated, TFactS, TRRUST; PMID 10492402, 10601319, 10614634, 10760955, 11880364, 14515147, 15308628, 15330761, 15517870, 16850160, 17085785, 18280257 and 8 more
- CSNK2A1: ExTRI, TFactS, TRRUST; PMID 10849443, 19027835
- HMOX1: ExTRI, NTNU curated, TFactS, TRRUST; PMID 10731581, 15345139, 15588712, 15599843, 16025135, 16033859, 18006113, 19275551, 19752329, 20332229, 20486760, 20643109 and 3 more
- TP53: DoRothEA-A, ExTRI, NTNU curated, TFactS, TRRUST; PMID 10348347, 10487758, 10575010, 10698490, 11032029, 11557753, 11781835, 12145335, 15155458, 15378004, 20061391, 21239614 and 6 more
- CXCL1: CytReg, ExTRI, TFactS, TRRUST; PMID 10530453, 11112786, 11115149, 11371564, 15958549, 16040075, 16617094, 16799643, 16825293, 25734337, 7479086, 8530498
- TNFRSF13C: ExTRI, TRRUST; PMID 20025535, 20230666, 21607696, 21744373
- MDM2: ExTRI, GEREDB; PMID 10348347, 17938575, 20921405
- MICA: ExTRI, GEREDB, TRRUST; PMID 15494508, 22170063
- SELP: ExTRI, TRRUST; PMID 15888973, 20498830, 7559449, 9409546
- DRD2 (dopamine receptor D2): ExTRI, NTNU curated, TRRUST; PMID 17317773, 18354387
- CXCL8: CytReg, DoRothEA-A, ExTRI, GOA, HTRI, NTNU curated, TFactS, TRRUST; PMID 10080530, 10202011, 10233875, 10348816, 10425270, 10462040, 10477716, 10505790, 10506755, 10530453, 10553038, 10582705 and 222 more
- CRP: DoRothEA-A, ExTRI, HTRI, NTNU curated, TRRUST; PMID 12393563, 12667216, 16116232, 17513780, 17704137, 18684932
- TRAF2: ExTRI, SIGNOR, TRRUST; PMID 10075645, 11279196, 11340079, 11886848, 15041463, 15723831, 19392652, 9733516
- ELF3: ExTRI, TFactS, TRRUST; PMID 11036073, 12746898, 18475289
- RELB: ExTRI, GEREDB, NTNU curated; PMID 11753650, 15596805, 17446175, 19020113
- TAC1: ExTRI, TFactS; PMID 15917399, 17709376, 18316470
- CXCL12: CytReg, ExTRI, GEREDB, TRRUST; PMID 15470505, 16166627, 17530707, 20923761, 23042611, 23098564
- VIM: DoRothEA-A, ExTRI, TFactS; PMID 16077980, 8420985
- PLAU: DoRothEA-A, ExTRI, GEREDB, HTRI, NTNU curated, TFactS, TRRUST; PMID 10467400, 11689575, 15180498, 15653692, 17407600, 18226221, 1905804, 19165610, 20018891, 20352621, 22797919, 8804426 and 1 more
- CFI: ExTRI, TRRUST; PMID 10630630
- MUC1: ExTRI, NTNU curated; PMID 12210742, 19706766
- ABCG2: ExTRI, TRRUST; PMID 10342828, 20600004, 20705611, 23838170
- GADD45B: ExTRI, NTNU curated; PMID 12162804, 18576389
- TNFSF13B: CytReg, ExTRI, TRRUST; PMID 16497967, 17567982, 17869641, 17900530, 19258594, 20950605
- F3: DoRothEA-A, ExTRI, GEREDB, HTRI, NTNU curated, TFactS, TRRUST; PMID 11057875, 11157486, 11978801, 12746898, 15201277, 15242552, 18226221, 19095643, 19167713, 19652887, 20303465, 7615158 and 5 more
- GSTP1: ExTRI, TRRUST; PMID 15013838, 16023107
- CDH1: ExTRI, TRRUST; PMID 16862183, 20683022
- MMP2: ExTRI, TRRUST; PMID 17498959, 19126647, 19303700, 20352621, 23449973, 24655550
- BIRC3: DoRothEA-A, ExTRI, HTRI, NTNU curated, SIGNOR, TRRUST; PMID 10189354, 10733571, 10751398, 10823821, 11226415, 11297551, 11880364, 12010810, 12239098, 15050749, 15231833, 15723831 and 18 more
- CXCR4: ExTRI, TRRUST; PMID 12690099, 16267013, 16840440, 18502034, 20023696, 20068066, 20157762, 21383699
- AGT (angiotensinogen): DoRothEA-A, ExTRI, HTRI, NTNU curated, TRRUST; PMID 10628750, 2106065, 8613256, 8833654
- IL1B: CytReg, DoRothEA-A, ExTRI, GEREDB, HTRI, NTNU curated, SIGNOR, TFactS, TRRUST; PMID 10080875, 10226077, 10328874, 10484338, 10791956, 10942208, 10963848, 11058167, 11114294, 11223159, 11278312, 11278855 and 89 more
- CXCL10: CytReg, ExTRI, GEREDB, NTNU curated, TRRUST; PMID 10756005, 15226358, 15764644, 16253303, 16282450, 16574902, 16818736, 16982926, 17274000, 17449583, 18046562, 19342664 and 14 more
- CD83: ExTRI, TFactS, TRRUST; PMID 11275263, 12182451, 12857898, 19164127
- EDN1: DoRothEA-A, ExTRI, HTRI, NTNU curated, TRRUST; PMID 10969841, 11928721, 15320849, 17197385, 18226221, 21334436
- CCR7: ExTRI, TRRUST; PMID 11830455, 15247147, 19049961, 19164127, 22158872
- ZEB1: ExTRI, NTNU curated; PMID 16862183, 23318438, 23584475
- FOXP3: ExTRI, IntAct, NTNU curated, TRRUST; PMID 19701891, 20064450, 20462637, 21268019, 21508258, 23178569, 24308961, 26365427
- SOCS3 (suppressor of cytokine signaling 3): ExTRI, NTNU curated, TRRUST; PMID 23335796, 23386688
- MUC5B: ExTRI, NTNU curated, TRRUST; PMID 18091336, 20935193
- IFNL1: CytReg, ExTRI, NTNU curated; PMID 17785777, 19570999, 22058416, 22072783, 23405030, 24385435
- NOS3: DoRothEA-A, ExTRI, HTRI, TRRUST; PMID 10393859, 14570928, 16099468, 17081374, 17644577, 18397880
- IL23A: CytReg, ExTRI, NTNU curated, TRRUST; PMID 17182554, 17569750, 17707233, 17982049, 18375954, 18802055, 19122653, 19185846, 19592489, 19624579, 20228197, 20876114 and 2 more
- BIRC2 (baculoviral IAP repeat containing 2): ExTRI, GEREDB, SIGNOR, TRRUST; PMID 12010810, 12687011, 12714587, 15050749, 15756023, 16453001, 17673602, 18566231, 20103608, 23250755, 9733516
- JUNB: ExTRI, TRRUST; PMID 10874048, 17018379
- FAS (Fas cell surface death receptor): ExTRI, NTNU curated, TRRUST; PMID 10022897, 10671224, 10871852, 11059688, 11290773, 11473033, 11568974, 12813034, 14693245, 15601669, 15619676, 16317104 and 10 more
- FASLG: ExTRI, TRRUST; PMID 10092076, 10671224, 10744679, 10837465, 11745351, 12176740, 12404125, 12655294, 14563113, 15160330, 15215233, 15302589 and 15 more
- IL20: CytReg, ExTRI; PMID 17255956, 23271730
- MST1R: ExTRI, NTNU curated; PMID 18593918, 21659546

Repressed targets (52):
- ABCA1 (ATP binding cassette subfamily A member 1): ExTRI, TRRUST; PMID 17135302, 22683903
- AKT1 (AKT serine/threonine kinase 1): ExTRI, TRRUST; PMID 10359702, 10464245, 11799112, 14701753, 15277220, 15317858, 15683737, 16280327, 16818641, 18031796, 18515365, 18519641 and 6 more
- ALOX5 (arachidonate 5-lipoxygenase): ExTRI, TRRUST; PMID 15517885, 20554538, 23720274
- AR (androgen receptor): ExTRI, GEREDB, TRRUST; PMID 11597920, 12165860, 12706288, 12841583, 14576180, 14715080, 15517885, 15928807, 16310187, 16619263, 17975021, 19628766 and 4 more
- BAX (BCL2 associated X, apoptosis regulator): ExTRI, TRRUST; PMID 11208715, 11420692, 11928223, 15613549, 18034190, 18158998, 20056115
- BHMT (betaine--homocysteine S-methyltransferase): ExTRI, TRRUST; PMID 16953798
- BMP4 (bone morphogenetic protein 4): ExTRI, SIGNOR; PMID 17350185
- BNIP3 (BCL2 interacting protein 3): ExTRI, TFactS; PMID 17082476, 19088195, 19745228, 23395931
- BRMS1 (BRMS1 transcriptional repressor and anoikis regulator): ExTRI, NTNU curated; PMID 19165610, 21765477
- CASP8 (caspase 8): ExTRI, GEREDB; PMID 12615723, 15592525
- CCL22 (C-C motif chemokine ligand 22): CytReg, ExTRI, TRRUST; PMID 12820969, 17018379, 18287226, 19122653
- CCN2 (cellular communication network factor 2): ExTRI, HTRI, NTNU curated; PMID 16707502, 19385047, 20018891, 20409024, 21771732, 22042038, 23254997
- CCNE1 (cyclin E1): ExTRI, NTNU curated; PMID 20385564
- CD4 (CD4 molecule): ExTRI, GEREDB; PMID 11357893, 14609739, 16219537, 19060899, 20506525, 22427656, 22851172, 8577772
- CDKN2A (cyclin dependent kinase inhibitor 2A): ExTRI, NTNU curated; PMID 17546045
- CLDN5 (claudin 5): ExTRI, NTNU curated; PMID 22138107
- COL1A2 (collagen type I alpha 2 chain): DoRothEA-A, ExTRI, HTRI, TRRUST; PMID 10201951, 17538965, 8621730
- COMT (catechol-O-methyltransferase): ExTRI, SIGNOR; PMID 19291302
- CREB1 (cAMP responsive element binding protein 1): ExTRI, NTNU curated; PMID 10585438, 20137375
- CSF1 (colony stimulating factor 1): CytReg, ExTRI, TFactS, TRRUST; PMID 10199558, 10813537, 10919279, 11949945, 18566389, 1912581, 21106671, 21825016, 21895511, 7583532, 8515075
- CSN2 (casein beta): ExTRI, GEREDB, NTNU curated; PMID 10834938, 12596040, 14976147
- CYP19A1 (cytochrome P450 family 19 subfamily A member 1): ExTRI, TRRUST; PMID 15459115, 18519709, 23485457
- CYP3A4 (cytochrome P450 family 3 subfamily A member 4): DoRothEA-A, ExTRI, GEREDB, HTRI, TRRUST; PMID 11495920, 16608838, 19002106
- DAPK1 (death associated protein kinase 1): ExTRI, NTNU curated; PMID 22096027, 24217921
- EGR1 (early growth response 1): ExTRI, TFactS, TRRUST; PMID 10399797, 17967787, 19276347, 19837667, 20427719, 21983014
- ELN (elastin): ExTRI, NTNU curated; PMID 12055073
- EPCAM (epithelial cell adhesion molecule): ExTRI, TRRUST; PMID 11505407
- ESR1 (estrogen receptor 1): ExTRI, GEREDB; PMID 11266506, 12682913, 17369819, 19433448, 19724876, 20185823, 8647884, 9520467
- FGF10 (fibroblast growth factor 10): ExTRI, NTNU curated; PMID 20861353, 23558680
- GAST (gastrin): ExTRI, NTNU curated; PMID 24009751
- GNRH2 (gonadotropin releasing hormone 2): ExTRI, TRRUST; PMID 17451432
- HNF4A (hepatocyte nuclear factor 4 alpha): ExTRI, NTNU curated; PMID 22301786
- HOXA9 (homeobox A9): ExTRI, TRRUST; PMID 18068911, 23448971
- HSD17B1 (hydroxysteroid 17-beta dehydrogenase 1): ExTRI, NTNU curated; PMID 15072545
- IFNB1 (interferon beta 1): CytReg, ExTRI, TRRUST; PMID 10074115, 10562553, 10848607, 11278855, 11591697, 12005436, 12077266, 1330326, 14530355, 15031527, 15474016, 15699120 and 50 more
